6-Phosphogluco-Maltodextrins (cpd22191) in ModelSEED biochemistry

formula C18H28O15R4, charge 0; SMILES *OC[C@H]1O[C@H](O[C@H]2[C@H](O)[C@@H](O)[C@@H](O[C@H]3[C@H](O)[C@@H](O)C(O)O[C@@H]3CO*)O[C@@H]2CO*)[C@H](O)[C@@H](O)[C@@H]1*

Synonyms: [Gln](n)Glc6-P; a 6-phosphogluco-maltodextrin

MetaCyc 6-Phosphogluco-Maltodextrins

Formed in:
- H2O + ATP + Maltodextrins <=> Phosphate + AMP + 6-Phosphogluco-Maltodextrins (rxn22520, EC 2.7.9.4)
Consumed in:
- H2O + ATP + 6-Phosphogluco-Maltodextrins <=> Phosphate + AMP + Poly-6-Phosphogluco-Maltodextrins (rxn22522, EC 2.7.9.5)
- H2O + ATP + 6-Phosphogluco-Maltodextrins <=> Phosphate + AMP (rxn40825, EC 2.7.9.5)